Organism: Flammulina velutipes KACC42780

Genes, in cluster order
- fla1 (333 aa, +): terpene synthase Fla1

References: PMID 38606577

The cluster makes alpha-cuprenene (FunBGCs FBGC00714).